Organism: Homo sapiens

Components:
the complex Casein kinase II complex, CSNK2A1 variant (CPX-914)
PCGF5 (Polycomb group RING finger protein 5, UniProt Q86SE9)
RYBP (RING1 and YY1-binding protein, UniProt Q8N488)
AUTS2 (Autism susceptibility gene 2 protein, UniProt Q8WXX7)
RNF2 (E3 ubiquitin-protein ligase RING2, UniProt Q99496)

All protein subunits: AUTS2, CSNK2A1, CSNK2B, PCGF5, RNF2, RYBP
EC: 2.7.11.1
Rhea reactions: RHEA:17989, RHEA:46608
PDB structures: 3IXS
Evidence: biological system reconstruction evidence based on inference from background scientific knowledge used in manual assertion (ECO:0005547)
References: PMID 22325352, PMID 25519132, PMID 33202645, PMID 35431798

Complex: Non-canonical polycomb repressive complex 1.5, RING2-RYBP-CKIIA1 variant
Complex Portal accession: CPX-7589
Also called: ncPRC1.5 complex; Non-canonical PRC1 complex

Acts as a transcriptional activator. Lacks ubiquitin ligase activity due to the inhibitory phosphorylation of RNF2 at serine 168 by casein kinase 2. The neuronal transcription factor AUTS2, recruits the EP300 transcriptional co-activator to promote gene activation.

Properties: The RNF2 and PCGF component associate through extensive contacts between partially hydrophilic surfaces of their RING fingers, forming a heterodimeric RING ubiquitin ligase.

Gene Ontology: chromatin (GO:0000785); heterochromatin formation (GO:0031507); PRC1 complex (GO:0035102); positive regulation of DNA-templated transcription (GO:0045893)